# NAD-dependent protein deacetylase sirtuin-3, mitochondrial (SIRT3, UniProt Q9NTG7)

Organism: Homo sapiens
EC: 3.5.1.-

## Regulation
NAD activates (+) NAD-dependent protein deacetylase sirtuin-3, mitochondrial
NAD-dependent protein deacetylase sirtuin-3, mitochondrial inhibits (-) NACHT, LRR and PYD domains-containing protein 3

## Function
NAD-dependent protein deacetylase (PubMed:12186850, PubMed:12374852, PubMed:16788062, PubMed:18680753, PubMed:18794531, PubMed:23283301, PubMed:24121500, PubMed:24252090, PubMed:19535340). Activates or deactivates mitochondrial target proteins by deacetylating key lysine residues (PubMed:12186850, PubMed:12374852, PubMed:16788062, PubMed:18680753, PubMed:18794531, PubMed:23283301, PubMed:24121500, PubMed:24252090). Known targets include ACSS1, IDH, GDH, SOD2, PDHA1, LCAD, SDHA and the ATP synthase subunit ATP5O (PubMed:16788062, PubMed:18680753, PubMed:24121500, PubMed:24252090, PubMed:19535340). Contributes to the regulation of the cellular energy metabolism (PubMed:24252090). Important for regulating tissue-specific ATP levels (PubMed:18794531). In response to metabolic stress, deacetylates transcription factor FOXO3 and recruits FOXO3 and mitochondrial RNA polymerase POLRMT to mtDNA to promote mtDNA transcription (PubMed:23283301).